# [3H]AMPA
Type: synthetic organic

Targets:
1. GluA1 [GRIA1] (agonist, full agonist, non-selective; human)
2. GluA2 [GRIA2] (agonist, full agonist, non-selective; human)
3. GluA3 [GRIA3] (non-selective; human)
4. GluA4 [GRIA4] (agonist, non-selective; human)